Lipoprotein biosynthesis (diacylglyceryl transfer) in Streptococcus thermophilus (strain ATCC BAA-491 / LMD-9)

Class: Protein modification

Member: Phosphatidylglycerol--prolipoprotein diacylglyceryl transferase, gene lgt (STER_0720), UniProt Q03LE6, EC 2.5.1.145
  L-cysteinyl-[prolipoprotein] + a 1,2-diacyl-sn-glycero-3-phospho-(1'-sn-glycerol) = an S-1,2-diacyl-sn-glyceryl-L-cysteinyl-[prolipoprotein] + sn-glycerol 1-phosphate + H(+) [RHEA:56712]
  Location: Cell membrane; Multi-pass membrane protein
  Evidence for the pathway: by sequence model
